# Cetirizine H1 Antihistamine Smooth Muscle Relaxation Action Pathway (SMP0174937, PW176623)

Organism: Homo sapiens
Category: Metabolite Pathway / Drug Action

## Proteins
Protein kinase C alpha type (PRKCA, P17252); Myosin light chain kinase, smooth muscle (MYLK, Q15746); Histamine H1 receptor (HRH1, P35367); Voltage-dependent P/Q-type calcium channel subunit alpha-1A (CACNA1A, O00555); Voltage-dependent L-type calcium channel subunit beta-1 (CACNB1, Q02641); Voltage-dependent calcium channel subunit alpha-2/delta-2 (CACNA2D2, Q9NY47); Inositol 1,4,5-trisphosphate receptor type 1 (ITPR1, Q14643); Myosin light chain 3 (MYL3, P08590); Calmodulin-1 (CALM1, P0DP23); Phospholipase; Calmodulin; Kinase

## Genes in the diagram
GNAQ, PLCB1, PPP1CB

## Compounds and other labels in the diagram
Calcium; Cetirizine; diacylglycerol; Histamine; Inhibition; Inositol 1,4,5-trisphosphate; Magnesium; Manganese; Phosphatidylinositol 4,5-bisphosphate; Protein

## Description
Cetirizine is a selective Histamine-1 antagonist drug used in allergic rhinitis and chronic urticaria. H1-antihistamines interfere with the agonist action of histamine at the H1 receptor and are administered to attenuate inflammatory process in order to treat conditions such as allergic rhinitis, allergic conjunctivitis, and urticaria. H1-antihistamines act on H1 receptors in T-cells to inhibit the immune response, in blood vessels to constrict dilated blood vessels, and in smooth muscles of lungs and intestines to relax those muscles. H1-antihistamines interfere with the agonist action of histamine at the H1 receptor and are administered to attenuate inflammatory process in order to treat conditions such as allergic rhinitis, allergic conjunctivitis, and urticaria. H1-antihistamines act on H1 receptors in T-cells to inhibit the immune response, in blood vessels to constrict dilated blood vessels, and in smooth muscles of lungs and intestines to relax those muscles. Allergies causes blood vessel dilation which causes swelling (edema) and fluid leakage. Cetirizine also inhibits the H1 histamine receptor on bronchiole smooth muscle myocytes. This normally activates the Gq signalling cascade which activates phospholipase C which catalyzes the production of Inositol 1,4,5-trisphosphate (IP3) and Diacylglycerol (DAG). Because of the inhibition, IP3 doesn't activate the release of calcium from the sarcoplasmic reticulum, and DAG doesn't activate the release of calcium into the cytosol of the endothelial cell. This causes a low concentration of calcium in the cytosol, and it, therefore, cannot bind to calmodulin.Calcium bound calmodulin is required for the activation of myosin light chain kinase. This prevents the phosphorylation of myosin light chain 3, causing an accumulation of myosin light chain 3. This causes muscle relaxation, opening up the bronchioles in the lungs, making breathing easier.

## References
PMID 29126136, PMID 17139284, PMID 17016423, PMID 26499181, PMID 6387510, PMID 6385987, PMID 7925473, PMID 12508121, PMID 3417683, PMID 3357795, PMID 2789520, PMID 11118617, PMID 10760467, PMID 9628581, PMID 10198165